# The Mucin13 (Muc13) Family (TC 9.B.452)

Transporter Classification Database family. Class 9: Incompletely Characterized Transport Systems; subclass 9.B: Putative transport proteins.

The Mucin13 (Muc13) Family Muc13 is an epithelial and hemopoietic transmembrane mucin that may play a role in cell signaling.A role of MUC13 in pancreatic cancer has been suggested (Dhasmana et al. 2023). The incidences of pancreatic cancer (PanCa) are sharply rising, and it will become the second leading cause of cancer related deaths by 2030. Various traditional biomarkers are currently in use. Dhasmana et al. 2023 determined the role of MUC13, as a potential biomarker of pancreatic ductal adenocarcinoma (PDAC) to identify MUC13. These analyzes suggested the presence of three nonsense MUC13 genomic transcripts, two protein transcripts, short MUC13 (S-MUC13, non-tumorigenic or ntMUC13), and long MUC13 (L-MUC13, tumorigenic or tMUC13), several important phosphorylation sites in tMUC13. tMUC13 is a potential biomarker and a therapeutic target of PanCa.